Quaternary-Amines (cpd28017) in ModelSEED biochemistry

formula NR4, charge 1; SMILES *[N+](*)(*)*

Synonyms: a quaternary amine; a quaternary ammonium compound; a quaternary ammonium ion

MetaCyc Quaternary-Amines

Formed in:
- H2O [inside] + ATP [inside] + Quaternary-Amines [outside] => ADP [inside] + Phosphate [inside] + H+ [inside] + Quaternary-Amines [inside] (rxn18669, EC 3.6.3.32, 7.6.2.h)